Paspaline, Paspaline B, Paxilline, Terpendole E and 7 more biosynthetic gene cluster from Periglandula ipomoeae IasaF13 (MIBiG BGC0003163)

Organism: Periglandula ipomoeae IasaF13 (NCBI taxon 1037530)
Biosynthetic class: terpene, Diterpene (precursor DMAPP)
Locus: JN587270.1, positions 5500-25800. Evidence linking the locus to the compound: Correlation of genomic and metabolomic data [doi:10.1371/journal.pgen.1003323]
Annotation: completeness unknown, quality high, entry pending.

Compounds
- Paspaline: C28H39NO2, 421.2981 Da; class Terpenoid-alkaloid, Diterpenoid, Meroterpenoid; SMILES C[C@@]12CC[C@H](O[C@H]1CC[C@]3([C@H]2CC[C@@H]4[C@@]3(C5=C(C4)C6=CC=CC=C6N5)C)C)C(C)(C)O; structure evidence: Mass spectrometry [doi:10.1371/journal.pgen.1003323]; database ids npatlas:NPA008347
- Paspaline B: C28H37NO3, 435.2773 Da; class Terpenoid-alkaloid, Diterpenoid, Meroterpenoid; SMILES CC(C)(O)[C@@H]1CC[C@]2(C=O)C(CC[C@@]3(C)[C@H]2CCC2CC4=C(NC5=CC=CC=C45)[C@@]23C)O1; structure evidence: Mass spectrometry [doi:10.1371/journal.pgen.1003323]; database ids npatlas:NPA003640
- Paxilline: C27H33NO4, 435.2410 Da; class Terpenoid-alkaloid, Diterpenoid, Meroterpenoid; SMILES CC(C)(O)[C@H]1O[C@H]2CC[C@@]3(C)[C@@](O)(CC[C@H]4CC5=C([NH]C6=CC=CC=C56)[C@@]43C)C2=CC1=O; structure evidence: Mass spectrometry [doi:10.1371/journal.pgen.1003323]; database ids npatlas:NPA028977
- Terpendole E: C28H39NO3, 437.2930 Da; class Terpenoid-alkaloid, Diterpenoid, Meroterpenoid; SMILES C[C@]12CC[C@H]3[C@]([C@@H]1CC[C@@H]4[C@@]2(C5=C(C4)C6=CC=CC=C6N5)C)([C@@H](C[C@H](O3)C(C)(C)O)O)C; structure evidence: Mass spectrometry [doi:10.1371/journal.pgen.1003323]; database ids npatlas:NPA016267
- Terpendole I: C27H35NO5, 453.2515 Da; class Terpenoid-alkaloid, Diterpenoid, Meroterpenoid; SMILES C[C@]12CC[C@H]3[C@@]4([C@@]1(CC[C@@H]5[C@@]2(C6=C(C5)C7=CC=CC=C7N6)C)O)[C@H](O4)[C@@H]([C@H](O3)C(C)(C)O)O; structure evidence: Mass spectrometry [doi:10.1371/journal.pgen.1003323]; database ids npatlas:NPA012280
- Terpendole J: C32H43NO5, 521.3141 Da; class Terpenoid-alkaloid, Diterpenoid, Meroterpenoid; SMILES CC(=CCOC(C)(C)[C@@H]1[C@H]([C@@H]2[C@@]3(O2)[C@@H](O1)CC[C@]4([C@]3(CC[C@@H]5[C@@]4(C6=C(C5)C7=CC=CC=C7N6)C)O)C)O)C; structure evidence: Mass spectrometry [doi:10.1371/journal.pgen.1003323]; database ids npatlas:NPA004471
- Terpendole C: C32H41NO5, 519.2985 Da; class Terpenoid-alkaloid, Diterpenoid, Meroterpenoid; SMILES CC(=C[C@H]1O[C@H]2[C@@H]3[C@@]4(O3)[C@H](CC[C@]5([C@]4(CC[C@@H]6[C@@]5(C7=C(C6)C8=CC=CC=C8N7)C)O)C)O[C@@H]2C(O1)(C)C)C; structure evidence: Mass spectrometry [doi:10.1371/journal.pgen.1003323]; database ids npatlas:NPA008008
- Terpendole K: C32H39NO5, 517.2828 Da; class Terpenoid-alkaloid, Diterpenoid, Meroterpenoid; SMILES CC(=C[C@H]1O[C@H]2[C@@H]3[C@@]4(O3)C(=CC[C@]5([C@]4(CC[C@@H]6[C@@]5(C7=C(C6)C8=CC=CC=C8N7)C)O)C)O[C@@H]2C(O1)(C)C)C; structure evidence: Mass spectrometry [doi:10.1371/journal.pgen.1003323]; database ids npatlas:NPA006409
- Terpendole M: C32H41NO6, 535.2934 Da; class Terpenoid-alkaloid, Diterpenoid, Meroterpenoid; SMILES CC(=C[C@H]1O[C@H]2[C@@H]3[C@@]4(O3)[C@H](CC[C@]5([C@]4([C@H](C[C@@H]6[C@@]5(C7=C(C6)C8=CC=CC=C8N7)C)O)O)C)O[C@@H]2C(O1)(C)C)C; structure evidence: Mass spectrometry [doi:10.1371/journal.pgen.1003323]; database ids npatlas:NPA006410
- Terpendole N: C37H51NO9, 653.3564 Da; class Terpenoid-alkaloid, Diterpenoid, Meroterpenoid; SMILES CC(C)=C[C@@H]1O[C@H]2[C@@H](O[C@@H]3CC[C@]4(C)[C@](O)(CC[C@H](CC5(O)C(=O)NC6=C5C(CC5OC5(C)C)=CC=C6)[C@@]4(C)O)[C@@]34O[C@@H]24)C(C)(C)O1; structure evidence: Mass spectrometry [doi:10.1371/journal.pgen.1003323]; database ids npatlas:NPA034462
- Terpendole A: C32H41NO6, 535.2934 Da; class Terpenoid-alkaloid, Diterpenoid, Meroterpenoid; SMILES C[C@@]12CC[C@@H]3[C@]4([C@]1(CC[C@H]5[C@]2(C6=C(C5)C7=CC=CC=C7N6)C)O)[C@@H](O4)[C@@H]8[C@@H](O3)C(O[C@@H](O8)C9C(O9)(C)C)(C)C; structure evidence: Mass spectrometry [doi:10.1371/journal.pgen.1003323]; database ids npatlas:NPA018755

Genes, in cluster order
- idtQ (AFO69283.2): P450 monooxygenase. predicted role: biosynthetic, additional; domains p450
- idtP (AFO69284.1): P450 monooxygenase. predicted role: biosynthetic, additional; domains p450
- idtF (AFO69285.1): aromatic prenyl transferase. predicted role: biosynthetic; domains dmat
- idtG (AFO69286.1): geranylgeranyl diphosphate synthase. predicted role: biosynthetic; domains fung_ggpps
- idtB (AFO69287.1): IdtB
- idtC (AFO69288.1): prenyl transferase. predicted role: biosynthetic; domains fung_ggpps2
- idtS (AFO69289.2): IdtS
- idtM (AFO69290.1): FAD dependent monooxygenase. predicted role: other
- idtK (AFO69291.2): P450 monooxygenase. predicted role: biosynthetic, additional; domains p450

References: doi:10.1371/journal.pgen.1003323